Kinetic measurements of one enzymatic reaction
Escherichia coli: kojibiose phosphorylase (EC 2.4.1.230), ycjT (P77154). Source: Discovery of a Kojibiose Phosphorylase in Escherichia coli K-12 (PMID 29684280).
  forward direction; rate law Michaelis-Menten; recombinant; 30 °C; concentration(unknown compound) 1e-06 M, kcat 1.05 ± 0.03 s^-1, Km(1,5-Anhydro-D-glucitol) 0.0061 ± 0.0004 M, kcat/Km(1,5-Anhydro-D-glucitol) 170 ± 50 M^-1 s^-1, concentration(beta-D-Glucose 1-phosphate) 0.008 M

Reaction: beta-D-Glucose 1-phosphate + 1,5-Anhydro-D-glucitol <-> Phosphate + alpha-(1,2)-D-Glucose-anhydro-D-glucitol (SABIO-RK)